Pathway figure: MicroRNAs—The Heart of Post-Myocardial Infarction Remodeling
Paper: MicroRNAs—The Heart of Post-Myocardial Infarction Remodeling. Liana Maries, et al. Diagnostics (Basel). 2021 Sep;11(9):1675. PMC8469128, F1
Text mining of the figure suggests these Homo sapiens genes: MIR384, FURIN, SP1, MIR19A, ENG, ELN, MIR9-2
Text mining of the figure suggests these Mus musculus genes: Furin, Mir146, Smad3, Smad2, Smad4, Sp1, Mir19a, Smad7, Eng, Eln, Col1a2, Mir9-2

Caption: Schematic representation of the canonical TGF-β signaling pathway and related miRNAs.
